beta-amyrin 16alpha-hydroxylase
KEGG ortholog K20622
Symbol: CYP87D16
EC: 1.14.14.171

Functional classification:
KEGG Orthology (KO) > Brite Hierarchies > Protein families: metabolism > Cytochrome P450
Enzymes > 1. Oxidoreductases > 1.14  Acting on paired donors, with incorporation or reduction of molecular oxygen > 1.14.14  With reduced flavin or flavoprotein as one donor, and incorporation of one atom of oxygen into the other donor > 1.14.14.171  beta-amyrin 16alpha-hydroxylase
Cytochrome P450 > Cytochrome P450, plant type > CYP87 family

References:
Moses T et al. Unraveling the triterpenoid saponin biosynthesis of the African shrub Maesa lanceolata. Mol Plant 8:122-35 (2015) doi:10.1016/j.molp.2014.11.004
